MTM1 (Myotubularin, Q13496), Homo sapiens

Lipid metabolism enzyme curated in SwissLipids (SLP:000000846). Curated reactions: 3.

- H2O + 1,2-dioctanoyl-sn-glycero-3-phospho-1D-myo-inositol-3-phosphate => 1,2-dioctanoyl-sn-glycero-3-phospho-1D-myo-inositol + phosphate [RHEA:42329]
- 1,2-dioctanoyl-sn-glycero-3-phospho-1D-myo-inositol-3,5-bisphosphate + H2O => phosphate + 1,2-dioctanoyl-sn-glycero-3-phospho-1D-myo-inositol-5-phosphate [RHEA:45633]
- 1,2-dihexadecanoyl-sn-glycero-3-phospho-1D-myo-inositol-3,5-bisphosphate + H2O => 1,2-dihexadecanoyl-sn-glycero-3-phospho-1D-myo-inositol-5-phosphate + phosphate [RHEA:45637]